Model illustrates proposed two pathways of regulation of S100A4 mediated by HBXIP
The Oncoprotein HBXIP Uses Two Pathways to Up-regulate S100A4 in Promotion of Growth and Migration of Breast Cancer Cells. Shuangping Liu, et al. J Biol Chem. 2012 Aug 31;287(36):30228-30239. PMC3436276, FIGURE 7

The model illustrates proposed two pathways of regulation of S100A4 mediated by HBXIP. The model shows that HBXIP up-regulates S100A4 through not only binding to STAT4, but also activating PTEN/PI3K/AKT signaling pathway independently of STAT4.

Candidate Homo sapiens genes, from OCR of the figure and alias matching: DNMT1, STAT4, NIN, PTEN, S100A4
